Piperonyl Butoxide
Aphis gossypii, Comparative Toxicogenomics Database, MeSH D010882

Piperonyl Butoxide binds to protein:
- GSTS1 (PMID 25512683)

Effects on cell and tissue processes:
- Piperonyl Butoxide results in increased response to insecticide, in Tissues (PMID 28456311)
- [Piperonyl Butoxide results in increased response to insecticide] which results in increased susceptibility to bifenthrin, in Tissues (PMID 28456311)
- [Piperonyl Butoxide results in increased response to insecticide] which results in increased susceptibility to Thiamethoxam, in Tissues (PMID 28456311)
